cGMP-gated cation channel alpha-1 (gene CNGA1, UniProt P29973, HMDBP01124, locus 4p12); also called CNG channel alpha-1, CNG-1, CNG1, Cyclic nucleotide-gated cation channel 1, Cyclic nucleotide-gated channel alpha-1, Cyclic nucleotide-gated channel, photoreceptor, Rod photoreceptor cGMP-gated channel subunit alpha

Organism: Homo sapiens
Type: enzyme
Location: Membrane; Multi-pass membrane protein
General function: Involved in ion channel activity
Specific function: Visual signal transduction is mediated by a G-protein coupled cascade using cGMP as second messenger. This protein can be activated by cyclic GMP which leads to an opening of the cation channel and thereby causing a depolarization of rod photoreceptors
Domains: cNMP_binding (PF00027), Ion_trans (PF00520)

Associated metabolites
Cyclic GMP

Gene Ontology
Component: membrane; cell part
Function: ion channel activity; transporter activity; transmembrane transporter activity; substrate-specific transmembrane transporter activity; ion transmembrane transporter activity
Process: transmembrane transport; ion transport; transport; establishment of localization

References
PMID 14702039, PMID 15815621, PMID 7532814, PMID 1372902, PMID 1379636, PMID 7479749, PMID 15570217